Lipoprotein biosynthesis (signal peptide cleavage) in Helicobacter pylori (strain HPAG1)

Class: Protein modification

Member: Lipoprotein signal peptidase, gene lspA (HPAG1_0075), UniProt Q1CV80, EC 3.4.23.36
  Release of signal peptides from bacterial membrane prolipoproteins. Hydrolyzes -Xaa-Yaa-Zaa-|-(S,diacylglyceryl)Cys-, in which Xaa is hydrophobic (preferably Leu), and Yaa (Ala or Ser) and Zaa (Gly or Ala) have small, neutral side chains.
  Location: Cell inner membrane; Multi-pass membrane protein
  Function: This protein specifically catalyzes the removal of signal peptides from prolipoproteins.
  Evidence for the pathway: by sequence model
